A drug group

The drug group described above: Lumateperone
KEGG drug group DG02937

Members:
- D11169  Lumateperone (USAN/INN)
- D11170  Lumateperone tosylate (USAN)  <US>

Comment:
- ATC code: N05AD10
